N-(1,3-dimethylbutyl)-N'-phenyl-p-phenylenediamine quinone (part 5 of 8)
Mus musculus, Comparative Toxicogenomics Database, MeSH C000729973

- [N-(1,3-dimethylbutyl)-N'-phenyl-1,4-phenylenediamine results in increased abundance of N-(1,3-dimethylbutyl)-N'-phenyl-p-phenylenediamine quinone] which results in decreased expression of MORC1 mRNA (PMID 38574660)
- [N-(1,3-dimethylbutyl)-N'-phenyl-1,4-phenylenediamine results in increased abundance of N-(1,3-dimethylbutyl)-N'-phenyl-p-phenylenediamine quinone] which results in decreased expression of MORC4 mRNA (PMID 38574660)
- [N-(1,3-dimethylbutyl)-N'-phenyl-1,4-phenylenediamine results in increased abundance of N-(1,3-dimethylbutyl)-N'-phenyl-p-phenylenediamine quinone] which results in decreased expression of MOSPD2 mRNA (PMID 38574660)
- [N-(1,3-dimethylbutyl)-N'-phenyl-1,4-phenylenediamine results in increased abundance of N-(1,3-dimethylbutyl)-N'-phenyl-p-phenylenediamine quinone] which results in increased expression of MOSPD4 mRNA (PMID 38574660)
- [N-(1,3-dimethylbutyl)-N'-phenyl-1,4-phenylenediamine results in increased abundance of N-(1,3-dimethylbutyl)-N'-phenyl-p-phenylenediamine quinone] which results in decreased expression of MOV10 mRNA (PMID 38574660)
- [N-(1,3-dimethylbutyl)-N'-phenyl-1,4-phenylenediamine results in increased abundance of N-(1,3-dimethylbutyl)-N'-phenyl-p-phenylenediamine quinone] which results in increased expression of MPO mRNA (PMID 38574660)
- [N-(1,3-dimethylbutyl)-N'-phenyl-1,4-phenylenediamine results in increased abundance of N-(1,3-dimethylbutyl)-N'-phenyl-p-phenylenediamine quinone] which results in decreased expression of MPZL1 mRNA (PMID 38574660)
- [N-(1,3-dimethylbutyl)-N'-phenyl-1,4-phenylenediamine results in increased abundance of N-(1,3-dimethylbutyl)-N'-phenyl-p-phenylenediamine quinone] which results in decreased expression of MRC1 mRNA (PMID 38574660)
- [N-(1,3-dimethylbutyl)-N'-phenyl-1,4-phenylenediamine results in increased abundance of N-(1,3-dimethylbutyl)-N'-phenyl-p-phenylenediamine quinone] which results in increased expression of MRPL12 mRNA (PMID 38574660)
- [N-(1,3-dimethylbutyl)-N'-phenyl-1,4-phenylenediamine results in increased abundance of N-(1,3-dimethylbutyl)-N'-phenyl-p-phenylenediamine quinone] which results in increased expression of MRPL2 mRNA (PMID 38574660)
- [N-(1,3-dimethylbutyl)-N'-phenyl-1,4-phenylenediamine results in increased abundance of N-(1,3-dimethylbutyl)-N'-phenyl-p-phenylenediamine quinone] which results in decreased expression of MRPL3 mRNA (PMID 38574660)
- [N-(1,3-dimethylbutyl)-N'-phenyl-1,4-phenylenediamine results in increased abundance of N-(1,3-dimethylbutyl)-N'-phenyl-p-phenylenediamine quinone] which results in increased expression of MRPL54 mRNA (PMID 38574660)
- [N-(1,3-dimethylbutyl)-N'-phenyl-1,4-phenylenediamine results in increased abundance of N-(1,3-dimethylbutyl)-N'-phenyl-p-phenylenediamine quinone] which results in increased expression of MRPL55 mRNA (PMID 38574660)
- [N-(1,3-dimethylbutyl)-N'-phenyl-1,4-phenylenediamine results in increased abundance of N-(1,3-dimethylbutyl)-N'-phenyl-p-phenylenediamine quinone] which results in decreased expression of MS4A18 mRNA (PMID 38574660)
- [N-(1,3-dimethylbutyl)-N'-phenyl-1,4-phenylenediamine results in increased abundance of N-(1,3-dimethylbutyl)-N'-phenyl-p-phenylenediamine quinone] which results in decreased expression of MSANTD4 mRNA (PMID 38574660)
- [N-(1,3-dimethylbutyl)-N'-phenyl-1,4-phenylenediamine results in increased abundance of N-(1,3-dimethylbutyl)-N'-phenyl-p-phenylenediamine quinone] which results in decreased expression of MSH2 mRNA (PMID 38574660)
- [N-(1,3-dimethylbutyl)-N'-phenyl-1,4-phenylenediamine results in increased abundance of N-(1,3-dimethylbutyl)-N'-phenyl-p-phenylenediamine quinone] which results in increased expression of MSLN mRNA (PMID 38574660)
- [N-(1,3-dimethylbutyl)-N'-phenyl-1,4-phenylenediamine results in increased abundance of N-(1,3-dimethylbutyl)-N'-phenyl-p-phenylenediamine quinone] which results in decreased expression of MSMO1 mRNA (PMID 38574660)
- [N-(1,3-dimethylbutyl)-N'-phenyl-1,4-phenylenediamine results in increased abundance of N-(1,3-dimethylbutyl)-N'-phenyl-p-phenylenediamine quinone] which results in decreased expression of MT2 mRNA (PMID 38574660)
- [N-(1,3-dimethylbutyl)-N'-phenyl-1,4-phenylenediamine results in increased abundance of N-(1,3-dimethylbutyl)-N'-phenyl-p-phenylenediamine quinone] which results in decreased expression of MTCL1 mRNA (PMID 38574660)
- [N-(1,3-dimethylbutyl)-N'-phenyl-1,4-phenylenediamine results in increased abundance of N-(1,3-dimethylbutyl)-N'-phenyl-p-phenylenediamine quinone] which results in decreased expression of MTM1 mRNA (PMID 38574660)
- [N-(1,3-dimethylbutyl)-N'-phenyl-1,4-phenylenediamine results in increased abundance of N-(1,3-dimethylbutyl)-N'-phenyl-p-phenylenediamine quinone] which results in increased expression of MUC1 mRNA (PMID 38574660)
- [N-(1,3-dimethylbutyl)-N'-phenyl-1,4-phenylenediamine results in increased abundance of N-(1,3-dimethylbutyl)-N'-phenyl-p-phenylenediamine quinone] which results in decreased expression of MUC16 mRNA (PMID 38574660)
- [N-(1,3-dimethylbutyl)-N'-phenyl-1,4-phenylenediamine results in increased abundance of N-(1,3-dimethylbutyl)-N'-phenyl-p-phenylenediamine quinone] which results in decreased expression of MUM1L1 mRNA (PMID 38574660)
- [N-(1,3-dimethylbutyl)-N'-phenyl-1,4-phenylenediamine results in increased abundance of N-(1,3-dimethylbutyl)-N'-phenyl-p-phenylenediamine quinone] which results in increased expression of MUS81 mRNA (PMID 38574660)
- [N-(1,3-dimethylbutyl)-N'-phenyl-1,4-phenylenediamine results in increased abundance of N-(1,3-dimethylbutyl)-N'-phenyl-p-phenylenediamine quinone] which results in decreased expression of MVB12B mRNA (PMID 38574660)
- [N-(1,3-dimethylbutyl)-N'-phenyl-1,4-phenylenediamine results in increased abundance of N-(1,3-dimethylbutyl)-N'-phenyl-p-phenylenediamine quinone] which results in increased expression of MYO15B mRNA (PMID 38574660)
- [N-(1,3-dimethylbutyl)-N'-phenyl-1,4-phenylenediamine results in increased abundance of N-(1,3-dimethylbutyl)-N'-phenyl-p-phenylenediamine quinone] which results in decreased expression of MYO5A mRNA (PMID 38574660)
- [N-(1,3-dimethylbutyl)-N'-phenyl-1,4-phenylenediamine results in increased abundance of N-(1,3-dimethylbutyl)-N'-phenyl-p-phenylenediamine quinone] which results in decreased expression of MYO6 mRNA (PMID 38574660)
- [N-(1,3-dimethylbutyl)-N'-phenyl-1,4-phenylenediamine results in increased abundance of N-(1,3-dimethylbutyl)-N'-phenyl-p-phenylenediamine quinone] which results in decreased expression of MYOCD mRNA (PMID 38574660)
- [N-(1,3-dimethylbutyl)-N'-phenyl-1,4-phenylenediamine results in increased abundance of N-(1,3-dimethylbutyl)-N'-phenyl-p-phenylenediamine quinone] which results in decreased expression of MYSM1 mRNA (PMID 38574660)
- [N-(1,3-dimethylbutyl)-N'-phenyl-1,4-phenylenediamine results in increased abundance of N-(1,3-dimethylbutyl)-N'-phenyl-p-phenylenediamine quinone] which results in decreased expression of MYZAP mRNA (PMID 38574660)
- [N-(1,3-dimethylbutyl)-N'-phenyl-1,4-phenylenediamine results in increased abundance of N-(1,3-dimethylbutyl)-N'-phenyl-p-phenylenediamine quinone] which results in increased expression of MZF1 mRNA (PMID 38574660)
- [N-(1,3-dimethylbutyl)-N'-phenyl-1,4-phenylenediamine results in increased abundance of N-(1,3-dimethylbutyl)-N'-phenyl-p-phenylenediamine quinone] which results in decreased expression of NAE1 mRNA (PMID 38574660)
- [N-(1,3-dimethylbutyl)-N'-phenyl-1,4-phenylenediamine results in increased abundance of N-(1,3-dimethylbutyl)-N'-phenyl-p-phenylenediamine quinone] which results in decreased expression of NAMPT mRNA (PMID 38574660)
- [N-(1,3-dimethylbutyl)-N'-phenyl-1,4-phenylenediamine results in increased abundance of N-(1,3-dimethylbutyl)-N'-phenyl-p-phenylenediamine quinone] which results in increased expression of NAT9 mRNA (PMID 38574660)
- [N-(1,3-dimethylbutyl)-N'-phenyl-1,4-phenylenediamine results in increased abundance of N-(1,3-dimethylbutyl)-N'-phenyl-p-phenylenediamine quinone] which results in decreased expression of NBEAL1 mRNA (PMID 38574660)
- [N-(1,3-dimethylbutyl)-N'-phenyl-1,4-phenylenediamine results in increased abundance of N-(1,3-dimethylbutyl)-N'-phenyl-p-phenylenediamine quinone] which results in increased expression of NCBP2AS2 mRNA (PMID 38574660)
- [N-(1,3-dimethylbutyl)-N'-phenyl-1,4-phenylenediamine results in increased abundance of N-(1,3-dimethylbutyl)-N'-phenyl-p-phenylenediamine quinone] which results in decreased expression of NCKAP1 mRNA (PMID 38574660)
- [N-(1,3-dimethylbutyl)-N'-phenyl-1,4-phenylenediamine results in increased abundance of N-(1,3-dimethylbutyl)-N'-phenyl-p-phenylenediamine quinone] which results in decreased expression of ND5 mRNA (PMID 38574660)
- [N-(1,3-dimethylbutyl)-N'-phenyl-1,4-phenylenediamine results in increased abundance of N-(1,3-dimethylbutyl)-N'-phenyl-p-phenylenediamine quinone] which results in decreased expression of NDE1 mRNA (PMID 38574660)
- [N-(1,3-dimethylbutyl)-N'-phenyl-1,4-phenylenediamine results in increased abundance of N-(1,3-dimethylbutyl)-N'-phenyl-p-phenylenediamine quinone] which results in increased expression of NDUFA7 mRNA (PMID 38574660)
- [N-(1,3-dimethylbutyl)-N'-phenyl-1,4-phenylenediamine results in increased abundance of N-(1,3-dimethylbutyl)-N'-phenyl-p-phenylenediamine quinone] which results in increased expression of NDUFB7 mRNA (PMID 38574660)
- [N-(1,3-dimethylbutyl)-N'-phenyl-1,4-phenylenediamine results in increased abundance of N-(1,3-dimethylbutyl)-N'-phenyl-p-phenylenediamine quinone] which results in decreased expression of NEDD4 mRNA (PMID 38574660)
- [N-(1,3-dimethylbutyl)-N'-phenyl-1,4-phenylenediamine results in increased abundance of N-(1,3-dimethylbutyl)-N'-phenyl-p-phenylenediamine quinone] which results in decreased expression of NEK7 mRNA (PMID 38574660)
- [N-(1,3-dimethylbutyl)-N'-phenyl-1,4-phenylenediamine results in increased abundance of N-(1,3-dimethylbutyl)-N'-phenyl-p-phenylenediamine quinone] which results in decreased expression of NEO1 mRNA (PMID 38574660)
- [N-(1,3-dimethylbutyl)-N'-phenyl-1,4-phenylenediamine results in increased abundance of N-(1,3-dimethylbutyl)-N'-phenyl-p-phenylenediamine quinone] which results in decreased expression of NFAT5 mRNA (PMID 38574660)
- [N-(1,3-dimethylbutyl)-N'-phenyl-1,4-phenylenediamine results in increased abundance of N-(1,3-dimethylbutyl)-N'-phenyl-p-phenylenediamine quinone] which results in decreased expression of NFATC3 mRNA (PMID 38574660)
- [N-(1,3-dimethylbutyl)-N'-phenyl-1,4-phenylenediamine results in increased abundance of N-(1,3-dimethylbutyl)-N'-phenyl-p-phenylenediamine quinone] which results in increased expression of NFKBIB mRNA (PMID 38574660)
- [N-(1,3-dimethylbutyl)-N'-phenyl-1,4-phenylenediamine results in increased abundance of N-(1,3-dimethylbutyl)-N'-phenyl-p-phenylenediamine quinone] which results in decreased expression of NHLRC3 mRNA (PMID 38574660)
- [N-(1,3-dimethylbutyl)-N'-phenyl-1,4-phenylenediamine results in increased abundance of N-(1,3-dimethylbutyl)-N'-phenyl-p-phenylenediamine quinone] which results in decreased expression of NID1 mRNA (PMID 38574660)
- [N-(1,3-dimethylbutyl)-N'-phenyl-1,4-phenylenediamine results in increased abundance of N-(1,3-dimethylbutyl)-N'-phenyl-p-phenylenediamine quinone] which results in decreased expression of NIFK mRNA (PMID 38574660)
- [N-(1,3-dimethylbutyl)-N'-phenyl-1,4-phenylenediamine results in increased abundance of N-(1,3-dimethylbutyl)-N'-phenyl-p-phenylenediamine quinone] which results in decreased expression of NIT2 mRNA (PMID 38574660)
- [N-(1,3-dimethylbutyl)-N'-phenyl-1,4-phenylenediamine results in increased abundance of N-(1,3-dimethylbutyl)-N'-phenyl-p-phenylenediamine quinone] which results in increased expression of NKX2-4 mRNA (PMID 38574660)
- [N-(1,3-dimethylbutyl)-N'-phenyl-1,4-phenylenediamine results in increased abundance of N-(1,3-dimethylbutyl)-N'-phenyl-p-phenylenediamine quinone] which results in decreased expression of NLK mRNA (PMID 38574660)
- [N-(1,3-dimethylbutyl)-N'-phenyl-1,4-phenylenediamine results in increased abundance of N-(1,3-dimethylbutyl)-N'-phenyl-p-phenylenediamine quinone] which results in decreased expression of NOC3L mRNA (PMID 38574660)
- [N-(1,3-dimethylbutyl)-N'-phenyl-1,4-phenylenediamine results in increased abundance of N-(1,3-dimethylbutyl)-N'-phenyl-p-phenylenediamine quinone] which results in increased expression of NOS3 mRNA (PMID 38574660)
- [N-(1,3-dimethylbutyl)-N'-phenyl-1,4-phenylenediamine results in increased abundance of N-(1,3-dimethylbutyl)-N'-phenyl-p-phenylenediamine quinone] which results in increased expression of NOSIP mRNA (PMID 38574660)
- [N-(1,3-dimethylbutyl)-N'-phenyl-1,4-phenylenediamine results in increased abundance of N-(1,3-dimethylbutyl)-N'-phenyl-p-phenylenediamine quinone] which results in decreased expression of NOTCH1 mRNA (PMID 38574660)
- [N-(1,3-dimethylbutyl)-N'-phenyl-1,4-phenylenediamine results in increased abundance of N-(1,3-dimethylbutyl)-N'-phenyl-p-phenylenediamine quinone] which results in decreased expression of NOTCH2 mRNA (PMID 38574660)
- [N-(1,3-dimethylbutyl)-N'-phenyl-1,4-phenylenediamine results in increased abundance of N-(1,3-dimethylbutyl)-N'-phenyl-p-phenylenediamine quinone] which results in increased expression of NOVA2 mRNA (PMID 38574660)
- [N-(1,3-dimethylbutyl)-N'-phenyl-1,4-phenylenediamine results in increased abundance of N-(1,3-dimethylbutyl)-N'-phenyl-p-phenylenediamine quinone] which results in increased expression of NPRL2 mRNA (PMID 38574660)
- [N-(1,3-dimethylbutyl)-N'-phenyl-1,4-phenylenediamine results in increased abundance of N-(1,3-dimethylbutyl)-N'-phenyl-p-phenylenediamine quinone] which results in increased expression of NR2C2AP mRNA (PMID 38574660)
- [N-(1,3-dimethylbutyl)-N'-phenyl-1,4-phenylenediamine results in increased abundance of N-(1,3-dimethylbutyl)-N'-phenyl-p-phenylenediamine quinone] which results in decreased expression of NR4A3 mRNA (PMID 38574660)
- [N-(1,3-dimethylbutyl)-N'-phenyl-1,4-phenylenediamine results in increased abundance of N-(1,3-dimethylbutyl)-N'-phenyl-p-phenylenediamine quinone] which results in decreased expression of NRIP1 mRNA (PMID 38574660)
- [N-(1,3-dimethylbutyl)-N'-phenyl-1,4-phenylenediamine results in increased abundance of N-(1,3-dimethylbutyl)-N'-phenyl-p-phenylenediamine quinone] which results in decreased expression of NT5C3 mRNA (PMID 38574660)
- [N-(1,3-dimethylbutyl)-N'-phenyl-1,4-phenylenediamine results in increased abundance of N-(1,3-dimethylbutyl)-N'-phenyl-p-phenylenediamine quinone] which results in decreased expression of NT5E mRNA (PMID 38574660)
- [N-(1,3-dimethylbutyl)-N'-phenyl-1,4-phenylenediamine results in increased abundance of N-(1,3-dimethylbutyl)-N'-phenyl-p-phenylenediamine quinone] which results in increased expression of NTMT1 mRNA (PMID 38574660)
- [N-(1,3-dimethylbutyl)-N'-phenyl-1,4-phenylenediamine results in increased abundance of N-(1,3-dimethylbutyl)-N'-phenyl-p-phenylenediamine quinone] which results in increased expression of NUBP2 mRNA (PMID 38574660)
- [N-(1,3-dimethylbutyl)-N'-phenyl-1,4-phenylenediamine results in increased abundance of N-(1,3-dimethylbutyl)-N'-phenyl-p-phenylenediamine quinone] which results in decreased expression of NUCKS1 mRNA (PMID 38574660)
- [N-(1,3-dimethylbutyl)-N'-phenyl-1,4-phenylenediamine results in increased abundance of N-(1,3-dimethylbutyl)-N'-phenyl-p-phenylenediamine quinone] which results in increased expression of NUDT16L2 mRNA (PMID 38574660)
- [N-(1,3-dimethylbutyl)-N'-phenyl-1,4-phenylenediamine results in increased abundance of N-(1,3-dimethylbutyl)-N'-phenyl-p-phenylenediamine quinone] which results in decreased expression of NUP62CL mRNA (PMID 38574660)
- [N-(1,3-dimethylbutyl)-N'-phenyl-1,4-phenylenediamine results in increased abundance of N-(1,3-dimethylbutyl)-N'-phenyl-p-phenylenediamine quinone] which results in decreased expression of NXF2 mRNA (PMID 38574660)
- [N-(1,3-dimethylbutyl)-N'-phenyl-1,4-phenylenediamine results in increased abundance of N-(1,3-dimethylbutyl)-N'-phenyl-p-phenylenediamine quinone] which results in decreased expression of NXF3 mRNA (PMID 38574660)
- [N-(1,3-dimethylbutyl)-N'-phenyl-1,4-phenylenediamine results in increased abundance of N-(1,3-dimethylbutyl)-N'-phenyl-p-phenylenediamine quinone] which results in decreased expression of OIP5OS1 mRNA (PMID 38574660)
- [N-(1,3-dimethylbutyl)-N'-phenyl-1,4-phenylenediamine results in increased abundance of N-(1,3-dimethylbutyl)-N'-phenyl-p-phenylenediamine quinone] which results in decreased expression of OLFML2B mRNA (PMID 38574660)
- [N-(1,3-dimethylbutyl)-N'-phenyl-1,4-phenylenediamine results in increased abundance of N-(1,3-dimethylbutyl)-N'-phenyl-p-phenylenediamine quinone] which results in increased expression of OPLAH mRNA (PMID 38574660)
- [N-(1,3-dimethylbutyl)-N'-phenyl-1,4-phenylenediamine results in increased abundance of N-(1,3-dimethylbutyl)-N'-phenyl-p-phenylenediamine quinone] which results in decreased expression of OR2AG15 mRNA (PMID 38574660)
- [N-(1,3-dimethylbutyl)-N'-phenyl-1,4-phenylenediamine results in increased abundance of N-(1,3-dimethylbutyl)-N'-phenyl-p-phenylenediamine quinone] which results in decreased expression of OR6C75 mRNA (PMID 38574660)
- [N-(1,3-dimethylbutyl)-N'-phenyl-1,4-phenylenediamine results in increased abundance of N-(1,3-dimethylbutyl)-N'-phenyl-p-phenylenediamine quinone] which results in decreased expression of OSBPL11 mRNA (PMID 38574660)
- [N-(1,3-dimethylbutyl)-N'-phenyl-1,4-phenylenediamine results in increased abundance of N-(1,3-dimethylbutyl)-N'-phenyl-p-phenylenediamine quinone] which results in decreased expression of OSBPL8 mRNA (PMID 38574660)
- [N-(1,3-dimethylbutyl)-N'-phenyl-1,4-phenylenediamine results in increased abundance of N-(1,3-dimethylbutyl)-N'-phenyl-p-phenylenediamine quinone] which results in increased expression of OSGIN1 mRNA (PMID 38574660)
- [N-(1,3-dimethylbutyl)-N'-phenyl-1,4-phenylenediamine results in increased abundance of N-(1,3-dimethylbutyl)-N'-phenyl-p-phenylenediamine quinone] which results in decreased expression of OSR2 mRNA (PMID 38574660)
- [N-(1,3-dimethylbutyl)-N'-phenyl-1,4-phenylenediamine results in increased abundance of N-(1,3-dimethylbutyl)-N'-phenyl-p-phenylenediamine quinone] which results in decreased expression of OSTM1 mRNA (PMID 38574660)
- [N-(1,3-dimethylbutyl)-N'-phenyl-1,4-phenylenediamine results in increased abundance of N-(1,3-dimethylbutyl)-N'-phenyl-p-phenylenediamine quinone] which results in increased expression of OXCT2A mRNA (PMID 38574660)
- [N-(1,3-dimethylbutyl)-N'-phenyl-1,4-phenylenediamine results in increased abundance of N-(1,3-dimethylbutyl)-N'-phenyl-p-phenylenediamine quinone] which results in increased expression of P4HTM mRNA (PMID 38574660)
- [N-(1,3-dimethylbutyl)-N'-phenyl-1,4-phenylenediamine results in increased abundance of N-(1,3-dimethylbutyl)-N'-phenyl-p-phenylenediamine quinone] which results in decreased expression of PADI2 mRNA (PMID 38574660)
- [N-(1,3-dimethylbutyl)-N'-phenyl-1,4-phenylenediamine results in increased abundance of N-(1,3-dimethylbutyl)-N'-phenyl-p-phenylenediamine quinone] which results in increased expression of PAMR1 mRNA (PMID 38574660)
- [N-(1,3-dimethylbutyl)-N'-phenyl-1,4-phenylenediamine results in increased abundance of N-(1,3-dimethylbutyl)-N'-phenyl-p-phenylenediamine quinone] which results in decreased expression of PANK1 mRNA (PMID 38574660)
- [N-(1,3-dimethylbutyl)-N'-phenyl-1,4-phenylenediamine results in increased abundance of N-(1,3-dimethylbutyl)-N'-phenyl-p-phenylenediamine quinone] which results in decreased expression of PANK3 mRNA (PMID 38574660)
- [N-(1,3-dimethylbutyl)-N'-phenyl-1,4-phenylenediamine results in increased abundance of N-(1,3-dimethylbutyl)-N'-phenyl-p-phenylenediamine quinone] which results in increased expression of PAQR5 mRNA (PMID 38574660)
- [N-(1,3-dimethylbutyl)-N'-phenyl-1,4-phenylenediamine results in increased abundance of N-(1,3-dimethylbutyl)-N'-phenyl-p-phenylenediamine quinone] which results in decreased expression of PARD3B mRNA (PMID 38574660)
- [N-(1,3-dimethylbutyl)-N'-phenyl-1,4-phenylenediamine results in increased abundance of N-(1,3-dimethylbutyl)-N'-phenyl-p-phenylenediamine quinone] which results in decreased expression of PAWR mRNA (PMID 38574660)
- [N-(1,3-dimethylbutyl)-N'-phenyl-1,4-phenylenediamine results in increased abundance of N-(1,3-dimethylbutyl)-N'-phenyl-p-phenylenediamine quinone] which results in increased expression of PCDH1 mRNA (PMID 38574660)
- [N-(1,3-dimethylbutyl)-N'-phenyl-1,4-phenylenediamine results in increased abundance of N-(1,3-dimethylbutyl)-N'-phenyl-p-phenylenediamine quinone] which results in increased expression of PCDH12 mRNA (PMID 38574660)
- [N-(1,3-dimethylbutyl)-N'-phenyl-1,4-phenylenediamine results in increased abundance of N-(1,3-dimethylbutyl)-N'-phenyl-p-phenylenediamine quinone] which results in decreased expression of PCGF3 mRNA (PMID 38574660)
- [N-(1,3-dimethylbutyl)-N'-phenyl-1,4-phenylenediamine results in increased abundance of N-(1,3-dimethylbutyl)-N'-phenyl-p-phenylenediamine quinone] which results in decreased expression of PCGF5 mRNA (PMID 38574660)
- [N-(1,3-dimethylbutyl)-N'-phenyl-1,4-phenylenediamine results in increased abundance of N-(1,3-dimethylbutyl)-N'-phenyl-p-phenylenediamine quinone] which results in decreased expression of PCSK6 mRNA (PMID 38574660)
- [N-(1,3-dimethylbutyl)-N'-phenyl-1,4-phenylenediamine results in increased abundance of N-(1,3-dimethylbutyl)-N'-phenyl-p-phenylenediamine quinone] which results in decreased expression of PCYOX1 mRNA (PMID 38574660)
- [N-(1,3-dimethylbutyl)-N'-phenyl-1,4-phenylenediamine results in increased abundance of N-(1,3-dimethylbutyl)-N'-phenyl-p-phenylenediamine quinone] which results in increased expression of PCYT2 mRNA (PMID 38574660)
- [N-(1,3-dimethylbutyl)-N'-phenyl-1,4-phenylenediamine results in increased abundance of N-(1,3-dimethylbutyl)-N'-phenyl-p-phenylenediamine quinone] which results in decreased expression of PDGFRA mRNA (PMID 38574660)
- [N-(1,3-dimethylbutyl)-N'-phenyl-1,4-phenylenediamine results in increased abundance of N-(1,3-dimethylbutyl)-N'-phenyl-p-phenylenediamine quinone] which results in decreased expression of PDIA4 mRNA (PMID 38574660)
- [N-(1,3-dimethylbutyl)-N'-phenyl-1,4-phenylenediamine results in increased abundance of N-(1,3-dimethylbutyl)-N'-phenyl-p-phenylenediamine quinone] which results in decreased expression of PDIA5 mRNA (PMID 38574660)
- [N-(1,3-dimethylbutyl)-N'-phenyl-1,4-phenylenediamine results in increased abundance of N-(1,3-dimethylbutyl)-N'-phenyl-p-phenylenediamine quinone] which results in decreased expression of PDK4 mRNA (PMID 38574660)
- [N-(1,3-dimethylbutyl)-N'-phenyl-1,4-phenylenediamine results in increased abundance of N-(1,3-dimethylbutyl)-N'-phenyl-p-phenylenediamine quinone] which results in increased expression of PECAM1 mRNA (PMID 38574660)
- [N-(1,3-dimethylbutyl)-N'-phenyl-1,4-phenylenediamine results in increased abundance of N-(1,3-dimethylbutyl)-N'-phenyl-p-phenylenediamine quinone] which results in decreased expression of PEG10 mRNA (PMID 38574660)
- [N-(1,3-dimethylbutyl)-N'-phenyl-1,4-phenylenediamine results in increased abundance of N-(1,3-dimethylbutyl)-N'-phenyl-p-phenylenediamine quinone] which results in increased expression of PER2 mRNA (PMID 38574660)
- [N-(1,3-dimethylbutyl)-N'-phenyl-1,4-phenylenediamine results in increased abundance of N-(1,3-dimethylbutyl)-N'-phenyl-p-phenylenediamine quinone] which results in increased expression of PEX11G mRNA (PMID 38574660)
- [N-(1,3-dimethylbutyl)-N'-phenyl-1,4-phenylenediamine results in increased abundance of N-(1,3-dimethylbutyl)-N'-phenyl-p-phenylenediamine quinone] which results in increased expression of PGAM2 mRNA (PMID 38574660)
- [N-(1,3-dimethylbutyl)-N'-phenyl-1,4-phenylenediamine results in increased abundance of N-(1,3-dimethylbutyl)-N'-phenyl-p-phenylenediamine quinone] which results in decreased expression of PHF20 mRNA (PMID 38574660)
- [N-(1,3-dimethylbutyl)-N'-phenyl-1,4-phenylenediamine results in increased abundance of N-(1,3-dimethylbutyl)-N'-phenyl-p-phenylenediamine quinone] which results in decreased expression of PHF20L1 mRNA (PMID 38574660)
- [N-(1,3-dimethylbutyl)-N'-phenyl-1,4-phenylenediamine results in increased abundance of N-(1,3-dimethylbutyl)-N'-phenyl-p-phenylenediamine quinone] which results in decreased expression of PHF8 mRNA (PMID 38574660)
- [N-(1,3-dimethylbutyl)-N'-phenyl-1,4-phenylenediamine results in increased abundance of N-(1,3-dimethylbutyl)-N'-phenyl-p-phenylenediamine quinone] which results in decreased expression of PHIP mRNA (PMID 38574660)
- [N-(1,3-dimethylbutyl)-N'-phenyl-1,4-phenylenediamine results in increased abundance of N-(1,3-dimethylbutyl)-N'-phenyl-p-phenylenediamine quinone] which results in decreased expression of PHLPP2 mRNA (PMID 38574660)
- [N-(1,3-dimethylbutyl)-N'-phenyl-1,4-phenylenediamine results in increased abundance of N-(1,3-dimethylbutyl)-N'-phenyl-p-phenylenediamine quinone] which results in increased expression of PI16 mRNA (PMID 38574660)
- [N-(1,3-dimethylbutyl)-N'-phenyl-1,4-phenylenediamine results in increased abundance of N-(1,3-dimethylbutyl)-N'-phenyl-p-phenylenediamine quinone] which results in increased expression of PIAS4 mRNA (PMID 38574660)
- [N-(1,3-dimethylbutyl)-N'-phenyl-1,4-phenylenediamine results in increased abundance of N-(1,3-dimethylbutyl)-N'-phenyl-p-phenylenediamine quinone] which results in decreased expression of PIK3C2A mRNA (PMID 38574660)
- [N-(1,3-dimethylbutyl)-N'-phenyl-1,4-phenylenediamine results in increased abundance of N-(1,3-dimethylbutyl)-N'-phenyl-p-phenylenediamine quinone] which results in decreased expression of PIKFYVE mRNA (PMID 38574660)
- [N-(1,3-dimethylbutyl)-N'-phenyl-1,4-phenylenediamine results in increased abundance of N-(1,3-dimethylbutyl)-N'-phenyl-p-phenylenediamine quinone] which results in increased expression of PITPNM1 mRNA (PMID 38574660)
- [N-(1,3-dimethylbutyl)-N'-phenyl-1,4-phenylenediamine results in increased abundance of N-(1,3-dimethylbutyl)-N'-phenyl-p-phenylenediamine quinone] which results in decreased expression of PLAA mRNA (PMID 38574660)
- [N-(1,3-dimethylbutyl)-N'-phenyl-1,4-phenylenediamine results in increased abundance of N-(1,3-dimethylbutyl)-N'-phenyl-p-phenylenediamine quinone] which results in increased expression of PLAAT5 mRNA (PMID 38574660)
- [N-(1,3-dimethylbutyl)-N'-phenyl-1,4-phenylenediamine results in increased abundance of N-(1,3-dimethylbutyl)-N'-phenyl-p-phenylenediamine quinone] which results in decreased expression of PLEKHA1 mRNA (PMID 38574660)
- [N-(1,3-dimethylbutyl)-N'-phenyl-1,4-phenylenediamine results in increased abundance of N-(1,3-dimethylbutyl)-N'-phenyl-p-phenylenediamine quinone] which results in decreased expression of PLEKHG1 mRNA (PMID 38574660)
- [N-(1,3-dimethylbutyl)-N'-phenyl-1,4-phenylenediamine results in increased abundance of N-(1,3-dimethylbutyl)-N'-phenyl-p-phenylenediamine quinone] which results in increased expression of PLEKHN1 mRNA (PMID 38574660)
- [N-(1,3-dimethylbutyl)-N'-phenyl-1,4-phenylenediamine results in increased abundance of N-(1,3-dimethylbutyl)-N'-phenyl-p-phenylenediamine quinone] which results in increased expression of PMVK mRNA (PMID 38574660)
- [N-(1,3-dimethylbutyl)-N'-phenyl-1,4-phenylenediamine results in increased abundance of N-(1,3-dimethylbutyl)-N'-phenyl-p-phenylenediamine quinone] which results in decreased expression of PNMA5 mRNA (PMID 38574660)
- [N-(1,3-dimethylbutyl)-N'-phenyl-1,4-phenylenediamine results in increased abundance of N-(1,3-dimethylbutyl)-N'-phenyl-p-phenylenediamine quinone] which results in decreased expression of POGLUT1 mRNA (PMID 38574660)
- [N-(1,3-dimethylbutyl)-N'-phenyl-1,4-phenylenediamine results in increased abundance of N-(1,3-dimethylbutyl)-N'-phenyl-p-phenylenediamine quinone] which results in increased expression of POLR1D mRNA (PMID 38574660)
- [N-(1,3-dimethylbutyl)-N'-phenyl-1,4-phenylenediamine results in increased abundance of N-(1,3-dimethylbutyl)-N'-phenyl-p-phenylenediamine quinone] which results in decreased expression of POLR2B mRNA (PMID 38574660)
- [N-(1,3-dimethylbutyl)-N'-phenyl-1,4-phenylenediamine results in increased abundance of N-(1,3-dimethylbutyl)-N'-phenyl-p-phenylenediamine quinone] which results in increased expression of POLR2I mRNA (PMID 38574660)
- [N-(1,3-dimethylbutyl)-N'-phenyl-1,4-phenylenediamine results in increased abundance of N-(1,3-dimethylbutyl)-N'-phenyl-p-phenylenediamine quinone] which results in decreased expression of POLR3A mRNA (PMID 38574660)
- [N-(1,3-dimethylbutyl)-N'-phenyl-1,4-phenylenediamine results in increased abundance of N-(1,3-dimethylbutyl)-N'-phenyl-p-phenylenediamine quinone] which results in decreased expression of POTEFAM3B mRNA (PMID 38574660)
- [N-(1,3-dimethylbutyl)-N'-phenyl-1,4-phenylenediamine results in increased abundance of N-(1,3-dimethylbutyl)-N'-phenyl-p-phenylenediamine quinone] which results in decreased expression of POTEFAM3E mRNA (PMID 38574660)
- [N-(1,3-dimethylbutyl)-N'-phenyl-1,4-phenylenediamine results in increased abundance of N-(1,3-dimethylbutyl)-N'-phenyl-p-phenylenediamine quinone] which results in decreased expression of PPIB mRNA (PMID 38574660)
- [N-(1,3-dimethylbutyl)-N'-phenyl-1,4-phenylenediamine results in increased abundance of N-(1,3-dimethylbutyl)-N'-phenyl-p-phenylenediamine quinone] which results in increased expression of PPM1F mRNA (PMID 38574660)
- [N-(1,3-dimethylbutyl)-N'-phenyl-1,4-phenylenediamine results in increased abundance of N-(1,3-dimethylbutyl)-N'-phenyl-p-phenylenediamine quinone] which results in decreased expression of PPP1CB mRNA (PMID 38574660)
